Reaction: NADH + H(+) + (25S)-3-oxocholest-4-en-26-al = (25S)-3-oxocholest-4-en-26-ol + NAD(+)
Mass and charge balanced.

The same reaction in each source database:
- ModelSEED: NAD + 3-oxocholest-4-en-26-ol = NADH + H+ + 3-oxocholest-4-en-26-al

Names: 3-oxocholest-4-en-26-ol 26-dehydrogenase; RXN-12850.c
EC numbers: 1.1.1.-
Source identifiers: ModelSEED rxn23199
MetaNetX MNXR176509
